Caption: The p38 MAPK pathway, which is activated by a wide variety of stimuli, is crucial in inflammation, cell death and cell proliferation, and therefore has been implicated in many cellular events relevant to COPD pathophysiology. In particular, p38 signaling pathway induces the release of proinflammatory cytokines and chemokines (IL-1β, IL-8, TNF-α), which together with other mediators (IL-17A and IL-17 ​F) produced by Th17 and ILC3 cells contribute to recruitment and activation of neutrophils. These findings support the pharmacological rationale for targeting p38 MAPK.
Paper: The future of inhalation therapy in chronic obstructive pulmonary disease. Mario Cazzola, et al. Curr Res Pharmacol Drug Discov. 2022;3:100092. PMC8866667, F4
Pathway figure: Future of inhalation therapy in chronic obstructive pulmonary disease
